Organism: Colwellia psychrerythraea (strain 34H / ATCC BAA-681) (Vibrio psychroerythus)

Sub-pathway: CoA from (R)-pantothenate
Step 1 of 5: Type III pantothenate kinase, gene coaX (CPS_4744), UniProt Q47UY4, EC 2.7.1.33
  (R)-pantothenate + ATP = (R)-4'-phosphopantothenate + ADP + H(+) [RHEA:16373]
  Cofactors: NH4(+), K(+)
  Location: Cytoplasm
  Function: Catalyzes the phosphorylation of pantothenate (Pan), the first step in CoA biosynthesis.
  Evidence for the pathway: by sequence model
Step 5 of 5: Dephospho-CoA kinase, gene coaE (CPS_4450), UniProt Q47VS4, EC 2.7.1.24
  3'-dephospho-CoA + ATP = ADP + CoA + H(+) [RHEA:18245]
  Location: Cytoplasm
  Evidence for the pathway: by sequence model

Pathway: coenzyme A biosynthesis (cofactor biosynthesis) in Colwellia psychrerythraea (strain 34H / ATCC BAA-681) (Vibrio psychroerythus).
